Signed signalling graph, receptors to effectors. Organism: Homo sapiens.

calcium atom activates (+) CALML6
CALML6 (any of CALML6, CALML5, CALM1, CALM2, CALM3, CALML3) activates (+) MYLK4
MYLK4 (any of MYLK4, MYLK, MYLK2, MYLK3) activates (+) ACTA2 MYL9 MYH11
nitric oxide activates (+) GUCY1A2
GUCY1A2 (any of GUCY1A2, GUCY1A1, GUCY1B1) activates (+) 3',5'-cyclic GMP
adenosine activates (+) ADORA2A
ADORA2A (any of ADORA2A, ADORA2B) activates (+) GNAS
prostaglandin I2 activates (+) PTGIR
PTGIR activates (+) GNAS
Adrenomedullin activates (+) CALCRL
Calcitonin gene-related peptide 1 activates (+) CALCRL
CALCRL (any of CALCRL, RAMP2, RAMP1, RAMP3) activates (+) GNAS
GNAS activates (+) ADCY1
ADCY1 (any of ADCY1, ADCY2, ADCY3, ADCY5, ADCY6, ADCY7, ADCY8, ADCY9, ADCY4) activates (+) 3',5'-cyclic AMP
3',5'-cyclic AMP activates (+) PRKACA
PRKACA (any of PRKACA, PRKACB, PRKACG) activates (+) KCNMB2
PRKACA (any of PRKACA, PRKACB, PRKACG) inhibits (-) MYLK4; ITPR1
MYLK4 (any of MYLK4, MYLK, MYLK2, MYLK3) activates (+) MYL9 MYH11
Atrial natriuretic peptide activates (+) NPR1
Brain natriuretic peptide activates (+) NPR1
NPR1 activates (+) 3',5'-cyclic GMP
3',5'-cyclic GMP activates (+) PRKG1
PRKG1 activates (+) PPP1R12A; KCNMB2; MRVI1
MRVI1 inhibits (-) ITPR1
ITPR1 (any of ITPR1, ITPR2, ITPR3) activates (+) Ion channel
KCNMB2 (any of KCNMB2, KCNU1, KCNMB3, KCNMB4, KCNMA1, KCNMB1) activates (+) Ion channel
PPP1R12A (any of PPP1R12A, PPP1R12B, PPP1R12C, PPP1CA, PPP1CB, PPP1CC) inhibits (-) MYL9 MYH11
MYL9 MYH11 (any of MYL9, MYL6B, MYL6, MYH11) activates (+) ACTA2
C-Type natriuretic peptide activates (+) NPR2
NPR2 activates (+) cGMP biosynthesis
Ile(5)-angiotensin II activates (+) AGTR1
AGTR1 activates (+) GNA11; GNA13
(R)-noradrenaline activates (+) ADRA1D
ADRA1D (any of ADRA1D, ADRA1B, ADRA1A) activates (+) GNA11; GNA13
Endothelin-1 activates (+) EDNRA
EDNRA activates (+) GNA11; GNA13
GNA13 (any of GNA13, GNA12) activates (+) AVPR1A; ARHGEF12
ARHGEF12 (any of ARHGEF12, ARHGEF1, ARHGEF11) activates (+) RHOA
RHOA activates (+) ROCK1
ROCK1 (any of ROCK1, ROCK2) inhibits (-) PPP1R12A
argipressin activates (+) AVPR1A
AVPR1A (any of AVPR1A, AVPR1B) activates (+) GNA11
GNA11 (any of GNA11, GNAQ) activates (+) PLCB1; PLA2G4B
PLA2G4B (any of PLA2G4B, PLA2G4E, PLA2G4F, PLA2G2D, PLA2G4D, PLA2G2E, PLA2G2C, PLA2G3, PLA2G1B, PLA2G2A, PLA2G4A, PLA2G5, PLA2G2F, PLA2G12A, PLA2G6, PLA2G10, PLA2G12B, PLA2G4C, JMJD7-PLA2G4B) activates (+) arachidonic acid
arachidonic acid activates (+) 20-HETE
20-HETE inhibits (-) KCNMB2
PLCB1 (any of PLCB1, PLCB2, PLCB3, PLCB4) activates (+) 1D-myo-inositol 1,4,5-trisphosphate; diglyceride
diglyceride activates (+) PRKCA
PRKCA (any of PRKCA, PRKCB, PRKCD, PRKCE, PRKCG, PRKCH, PRKCQ) activates (+) PPP1R14A; ARAF
ARAF (any of ARAF, RAF1, BRAF) activates (+) MAP2K1
MAP2K1 (any of MAP2K1, MAP2K2) activates (+) MAPK1
MAPK1 (any of MAPK1, MAPK3) activates (+) CALD1
CALD1 activates (+) ACTA2 MYL9 MYH11
PPP1R14A inhibits (-) PPP1R12A
PPP1R12A (any of PPP1R12A, PPP1R12B, PPP1R12C, PPP1CA, PPP1CB, PPP1CC) inhibits (-) ACTA2 MYL9 MYH11
1D-myo-inositol 1,4,5-trisphosphate activates (+) ITPR1

Genes (114): ACTA2, ACTG2, ADCY1, ADCY2, ADCY3, ADCY4, ADCY5, ADCY6, ADCY7, ADCY8, ADCY9, ADORA2A, ADORA2B, ADRA1A, ADRA1B, ADRA1D, AGTR1, ARAF, ARHGEF1, ARHGEF11, ARHGEF12, AVPR1A, AVPR1B, BRAF, CALCRL, CALD1, CALM1, CALM2, CALM3, CALML3, CALML5, CALML6, EDNRA, GNA11, GNA12, GNA13, GNAQ, GNAS, GUCY1A1, GUCY1A2, GUCY1B1, IRAG1, ITPR1, ITPR2, ITPR3, JMJD7-PLA2G4B, KCNMA1, KCNMB1, KCNMB2, KCNMB3, KCNMB4, KCNU1, MAP2K1, MAP2K2, MAPK1, MAPK3, MYH11, MYL6, MYL6B, MYL9, MYLK, MYLK2, MYLK3, MYLK4, NPR1, NPR2, PLA2G10, PLA2G12A, PLA2G12B, PLA2G1B, PLA2G2A, PLA2G2C, PLA2G2D, PLA2G2E, PLA2G2F, PLA2G3, PLA2G4A, PLA2G4B, PLA2G4C, PLA2G4D, PLA2G4E, PLA2G4F, PLA2G5, PLA2G6, PLCB1, PLCB2, PLCB3, PLCB4, PPP1CA, PPP1CB, PPP1CC, PPP1R12A, PPP1R12B, PPP1R12C, PPP1R14A, PRKACA, PRKACB, PRKACG, PRKCA, PRKCB, PRKCD, PRKCE, PRKCG, PRKCH, PRKCQ, PRKG1, PTGIR, RAF1, RAMP1, RAMP2, RAMP3, RHOA, ROCK1, ROCK2

Pathway: Vascular smooth muscle contraction